TPI1: innate immunity interactions
Curated in InnateDB. Organism: Homo sapiens.

RNF2 (RING1B) physically associates with TPI1 (physical association). coimmunoprecipitation, epithelial cell, prostate gland, PMID 24457600
SUZ12 physically associates with TPI1 (physical association). anti bait coimmunoprecipitation, epithelial cell, prostate gland, PMID 24457600